ODC1 (Homo sapiens): relations recorded in Recon X
Pathway Commons derived these pairs by rule from the database's reactions. Any PMIDs belong to those reactions, and may not test the pair.

ODC1 catalyses a step that follows the step catalysed by ACY1 [PMID 2006156, 2317811]; ARG1 [PMID 1008818, 2241902, 2317811, 2318872, 2515788, 7649538 and 2 more]; GATM [PMID 2317811, 2318872, 3800397, 8547310, 10623504]; SLC25A15 [PMID 2317811, 14598172]; SLC25A2 [PMID 2317811, 14598172]; SLC3A1 [PMID 2317811, 10958334, 11546643, 18195088, 19184091]; SLC7A1 [PMID 1348489, 2317811, 7534987, 8954799, 11591158, 11891586 and 2 more]; SLC7A2 [PMID 1348489, 2317811, 7534987, 8954799, 11591158, 11891586 and 2 more]; SLC7A3 [PMID 1348489, 2317811, 7534987, 8954799, 11591158, 11891586 and 2 more]; SLC7A5 [PMID 2317811, 14770309, 14770310]; SLC7A6 [PMID 2317811, 14770309, 14770310]; SLC7A9 [PMID 2317811, 10958334, 11546643, 18195088, 19184091].
ODC1 catalyses a step that precedes the step catalysed by AOC1 [PMID 2317811, 9119395]; AOC3 [PMID 2317811, 9119395]; SAT1 [PMID 2317811, 2318872, 10623504, 12803540]; SAT2 [PMID 2317811, 2318872, 10623504, 12803540]; SRM [PMID 2069720, 2317811, 2318872, 2730590, 8343131, 10623504].
ODC1 controls consumption of ornithine [PMID 2317811].
ODC1 controls production of 1,4-butanediammonium [PMID 2317811, 2318872, 10623504].